RBFOX2 (RNA binding fox-1 homolog 2)
Homo sapiens, CollecTRI2

Regulator class: transcription cofactor
Content: signed links from curated resources and from text mining of abstracts (ExTRI2); counts in brackets are statements of an increase or a decrease

Activated targets (30):
- ACTN1 (actinin alpha 1): ExTRI2; PMID 35913515
- ATG9B (autophagy related 9B): ExTRI2; PMID 25122800
- BCL2 (BCL2 apoptosis regulator): ExTRI2; PMID 35322051
- CDKN1A (cyclin dependent kinase inhibitor 1A): ExTRI2 (5 up, 0 down); PMID 18455188, 21918011, 16460827
- CEBPA (CCAAT enhancer binding protein alpha): ExTRI2; PMID 12915572
- DICER1 (dicer 1, ribonuclease III): ExTRI2; PMID 27001519
- ENAH (ENAH actin regulator): ExTRI2; PMID 33089214, 36336961, 36674797, 23435423
- FOXM1 (forkhead box M1): ExTRI2; PMID 37822160
- HEPHL1 (hephaestin like 1): ExTRI2; PMID 22379087
- INSR (insulin receptor): ExTRI2; PMID 34022289
- IQGAP2 (IQ motif containing GTPase activating protein 2): ExTRI2 (4 up, 0 down); PMID 37504571
- IRGM (immunity related GTPase M): ExTRI2; PMID 25122800
- JPH2 (junctophilin 2): ExTRI2; PMID 36674797
- JUN (Jun proto-oncogene, AP-1 transcription factor subunit): ExTRI2; PMID 15047839
- LRPAP1 (LDL receptor related protein associated protein 1): ExTRI2 (2 up, 0 down); PMID 12915572
- MAP1LC3A (microtubule associated protein 1 light chain 3 alpha): ExTRI2; PMID 25122800
- MAP1LC3B (microtubule associated protein 1 light chain 3 beta): ExTRI2; PMID 25122800
- MBNL1 (muscleblind like splicing regulator 1): ExTRI2; PMID 31128090, 35913515
- MCL1 (MCL1 apoptosis regulator, BCL2 family member): ExTRI2; PMID 35641779
- MEF2D (myocyte enhancer factor 2D): ExTRI2; PMID 25087874, 25609712, 31778749
- MICU1 (mitochondrial calcium uptake 1): ExTRI2 (2 up, 0 down); PMID 35269658
- PLOD2 (procollagen-lysine,2-oxoglutarate 5-dioxygenase 2): ExTRI2 (3 up, 0 down); PMID 20131247
- POSTN (periostin): ExTRI2; PMID 37822160
- SCN8A (sodium voltage-gated channel alpha subunit 8): ExTRI2 (2 up, 0 down); PMID 22044765, 22357600
- SFN (stratifin): ExTRI2 (3 up, 0 down); PMID 21918011
- TEAD1 (TEA domain transcription factor 1): ExTRI2 (2 up, 0 down); PMID 35699208
- TNF (tumor necrosis factor): ExTRI2; PMID 25122800
- TNFSF10 (TNF superfamily member 10): ExTRI2; PMID 25122800
- UBE3A (ubiquitin protein ligase E3A): ExTRI2; PMID 27146458
- VCL (vinculin): ExTRI2; PMID 35913515

Repressed targets (14):
- RB1 (RB transcriptional corepressor 1): ExTRI2 (1 up, 1 down); PMID 31028247, 28894257
- MIR107 (microRNA 107): ExTRI2; PMID 27001519
- KIF1B (kinesin family member 1B): ExTRI2; PMID 30294913
- ESRP1 (epithelial splicing regulatory protein 1): ExTRI2; PMID 33089214
- CACNA1B (calcium voltage-gated channel subunit alpha1 B): ExTRI2 (0 up, 2 down); PMID 29067356
- MYC (MYC proto-oncogene, bHLH transcription factor): ExTRI2 (0 up, 3 down); PMID 28490592
- ADD3 (adducin 3): ExTRI2; PMID 34009296
- FGFR2 (fibroblast growth factor receptor 2): ExTRI2; PMID 18573884, 16449636
- CCND1 (cyclin D1): ExTRI2 (0 up, 3 down); PMID 28490592
- MIR34A (microRNA 34a): ExTRI2; PMID 30867288
- PTEN (phosphatase and tensin homolog): ExTRI2; PMID 27001519
- CALCA (calcitonin related polypeptide alpha): ExTRI2; PMID 18573872, 17101796
- ESR1 (estrogen receptor 1): ExTRI2, GOA (0 up, 2 down); PMID 11875103
- CACNA1C (calcium voltage-gated channel subunit alpha1 C): ExTRI2; PMID 28855650, 19564422

Targets with no sign in the literature, given a positive sign by the database's default rules (22):
- TSC2 (TSC complex subunit 2): ExTRI2; PMID 23435423
- PPP1R12A (protein phosphatase 1 regulatory subunit 12A): ExTRI2; PMID 31778749
- ARNT (aryl hydrocarbon receptor nuclear translocator): ExTRI2; PMID 35404107
- ABI1 (abl interactor 1): ExTRI2; PMID 38114498
- SCARB1 (scavenger receptor class B member 1): ExTRI2; PMID 36536133
- MPRIP (myosin phosphatase Rho interacting protein): ExTRI2; PMID 36949200
- MEF2A (myocyte enhancer factor 2A): ExTRI2; PMID 31778749
- EYA3 (EYA transcriptional coactivator and phosphatase 3): ExTRI2; PMID 38026174
- ATP2B1 (ATPase plasma membrane Ca2+ transporting 1): ExTRI2; PMID 31778749
- SLC22A1 (solute carrier family 22 member 1): ExTRI2; PMID 17537858
- CHD2 (chromodomain helicase DNA binding protein 2): ExTRI2; PMID 31128090
- SLC25A4 (solute carrier family 25 member 4): ExTRI2; PMID 34731606
- CTTN (cortactin): ExTRI2; PMID 23435423
- PTBP2 (polypyrimidine tract binding protein 2): ExTRI2; PMID 34548489
- PARD3 (par-3 family cell polarity regulator): ExTRI2; PMID 23435423
- INS (insulin): ExTRI2; PMID 38007492
- PLCB1 (phospholipase C beta 1): ExTRI2; PMID 31778749
- SLK (STE20 like kinase): ExTRI2; PMID 23435423
- ROCK2 (Rho associated coiled-coil containing protein kinase 2): ExTRI2; PMID 25087874
- DNM2 (dynamin 2): ExTRI2; PMID 23435423
- ARHGEF10 (Rho guanine nucleotide exchange factor 10): ExTRI2; PMID 31778749
- ATXN2 (ataxin 2): ExTRI2; PMID 22666429
